Ezhip (MGI:MGI:2147968)
Organism: Mus musculus
Type: Gene Ontology causal activity model

Annotated activities:
- Ezhip acts causally upstream of or within chromatin organization (occurs in sperm) [PMID 31451685]
- Ezhip acts causally upstream of or within chromatin organization (occurs in oocyte) [PMID 31451685]
- Ezhip acts causally upstream of or within oocyte development [PMID 31451685]
- Ezhip has protein-containing complex binding; input ESC/E(Z) complex; occurs in testis [PMID 31451685]